Reaction catalysed:
- N-methylethanolamine phosphate + CTP + H(+) = CDP-N-methylethanolamine + diphosphate
Rhea reactions: N-methylethanolamine phosphate + CTP + H(+) = CDP-N-methylethanolamine + diphosphate (RHEA:10576)

This is EC 2.7.7.57, N-methylphosphoethanolamine cytidylyltransferase.
Class: Transferases (EC 2.-.-.-) > Transferring phosphorus-containing groups (EC 2.7.-.-) > Nucleotidyltransferases (EC 2.7.7.-)
